# Thonzylamine
KEGG drug group DG00381

## Class
- Anti-allergic agent
- DG01557  Histamine receptor antagonist
- DG01482  Histamine receptor H1 antagonist

## Members
- D08587  Thonzylamine (INN)
- D01801  Thonzylamine hydrochloride (JAN/USAN)

## Comment
- ATC code: D04AA01 R01AC06 R06AC06
